L-lysine biosynthesis via DAP pathway in Streptococcus pneumoniae (strain ATCC BAA-255 / R6)

Class: Amino-acid biosynthesis

Sub-pathway: (S)-tetrahydrodipicolinate from L-aspartate
Step 3 of 4: 4-hydroxy-tetrahydrodipicolinate synthase, gene dapA (spr0919), UniProt Q8DPZ9, EC 4.3.3.7
  L-aspartate 4-semialdehyde + pyruvate = (2S,4S)-4-hydroxy-2,3,4,5-tetrahydrodipicolinate + H2O + H(+) [RHEA:34171]
  Location: Cytoplasm
  Evidence for the pathway: by sequence model
Step 4 of 4: 4-hydroxy-tetrahydrodipicolinate reductase, gene dapB (spr1414), UniProt P63896, EC 1.17.1.8
  (S)-2,3,4,5-tetrahydrodipicolinate + NAD(+) + H2O = (2S,4S)-4-hydroxy-2,3,4,5-tetrahydrodipicolinate + NADH + H(+) [RHEA:35323]
  (S)-2,3,4,5-tetrahydrodipicolinate + NADP(+) + H2O = (2S,4S)-4-hydroxy-2,3,4,5-tetrahydrodipicolinate + NADPH + H(+) [RHEA:35331]
  Location: Cytoplasm
  Function: Catalyzes the conversion of 4-hydroxy-tetrahydrodipicolinate (HTPA) to tetrahydrodipicolinate.
  Evidence for the pathway: by sequence model

Sub-pathway: LL-2,6-diaminopimelate from (S)-tetrahydrodipicolinate (acetylase route)
Step 1 of 3: 2,3,4,5-tetrahydropyridine-2,6-dicarboxylate N-acetyltransferase, gene dapH (spr1907), UniProt Q8DN54, EC 2.3.1.89
  (S)-2,3,4,5-tetrahydrodipicolinate + acetyl-CoA + H2O = L-2-acetamido-6-oxoheptanedioate + CoA [RHEA:13085]
  Function: Catalyzes the transfer of an acetyl group from acetyl-CoA to tetrahydrodipicolinate.
  Evidence for the pathway: by sequence model
Step 3 of 3: N-acetyldiaminopimelate deacetylase, gene spr1906, UniProt Q8DN55, EC 3.5.1.47
  N-acetyl-(2S,6S)-2,6-diaminopimelate + H2O = (2S,6S)-2,6-diaminopimelate + acetate [RHEA:20405]
  Evidence for the pathway: by sequence model
